# Prion disease
KEGG network variation map nt06465, Homo sapiens
Category: Disease view; Neurodegenerative disease

Members
* mGluR5-Ca2+ -apoptotic pathway (N00984): Glutamate -> GRM5 -> GNAQ -> PLCB -> IP3 -> ITPR -> Ca2+ -- MCU -> Ca2+(mito) -- MPTP -> CYCS == APAF1 -> CASP9 -> (CASP3,CASP7)
* Scrapie conformation PrPSc to mGluR5-Ca2+ -apoptotic pathway (N01199): PRNP* -> (RYR,ITPR) -> Ca2+ -- MCU -> Ca2+(mito) -- MPTP -> CYCS == APAF1 -> CASP9 -> CASP3
* VGCC-Ca2+ -apoptotic pathway (N00967): Ca2+(extracellular) -- VGCC -> Ca2+ -- MCU -> Ca2+(mito) -- MPTP -> CYCS == APAF1 -> CASP9 -> (CASP3,CASP7)
* Scrapie conformation PrPSc to VGCC-Ca2+ -apoptotic pathway (N01201): PRNP* -| VGCC(N,L-type) -> Ca2+
* Transport of calcium (N00970): Glutamate -> NMDAR -> Ca2+
* Scrapie conformation PrPSc to transport of calcium (N01200): PRNP* -> NMDAR -> Ca2+ -- MCU -> Ca2+(mito) -- MPTP -> CYCS == APAF1 -> CASP9 -> CASP3
* 26S proteasome-mediated protein degradation (N01029): (Protein+UB) -- 26S -> Peptide
* Scrapie conformation PrPSc to 26S proteasome-mediated protein degradation (N01197): PRNP* -| 26S
* PERK-ATF4 signaling pathway (N01009): EIF2AK3 -> EIF2S1 -> ATF4 => DDIT3
* Scrapie conformation PrPSc to PERK-ATF4 signaling pathway (N01198): PRNP* -| BIP -| EIF2AK3 -> EIF2S1 -> ATF4 => DDIT3
* PRNP-PI3K-NOX2 signaling pathway (N01204): PRNP -> CAV -> FYN -> PI3K -> PRKCD -> NOX2 -> ERK -> CREB => EGR1
* Scrapie conformation PrPSc to PRNP-PI3K-NOX2 signaling pathway (N01205): PRNP* -> CAV -> FYN -> PI3K -> PRKCD -> NOX2 -> ROS
* Anterograde axonal transport (N00978): (KIF5+KLC) == (TUBA+TUBB)
* Oligomeric conformation PrPc to anterograde axonal transport (N01202): PRNP* -> (GSK3B,CK2) -| (KIF5+KLC)
* Notch signaling pathway (N00086): (DLL,JAG) -> NOTCH -> (NICD+RBPJ) => (HES1,HEY1)
* Scrapie conformation PrPSc to Notch singling pathway (N01203): PRNP* -> NOTCH1

Diseases
* Prion disease (H00061)

Cross-references
* PATH: hsa05020
